Beta-Cells require exquisite regulation of protein synthesis by eukaryotic initiation factor 2 Alpha-subunit (eIF2A) phosphorylation
The unfolded protein response is required to maintain the integrity of the endoplasmic reticulum, prevent oxidative stress and preserve differentiation in β-cells. R J Kaufman, et al. Diabetes Obes Metab. 2010 Oct;12(Suppl. 2):99-107. PMC3127455, F4

β-Cells require exquisite regulation of protein synthesis by eukaryotic initiation factor 2 α-subunit (eIF2α) phosphorylation. Our studies have shown that protein kinase-like endoplasmic reticulum kinase (PERK) activation initiates a cascade of events that include eIF2α phosphorylation, increased ATF4 mRNA translation and transcriptional activation of CHOP. Increased CHOP expression is associated with oxidative stress. However, we have also shown that a defect in eIF2α phosphorylation results in increased protein synthesis that also leads to oxidative stress. We propose that increased CHOP expression induces expression of GADD34 to direct protein phosphatase 1 (PP1)-mediated dephosphorylation of eIF2α, thereby increasing protein synthesis. If protein misfolding is not resolved, the increased cargo would further increase misfolded protein accumulation, leading to reactive oxygen species (ROS). The heavy black arrows depict the signalling pathway that occurs upon eIF2α phosphorylation.

Possible Homo sapiens genes, matched automatically to the figure's text: PPP1R15A, ATF4, EIF2AK3, DDIT3
